DUMP biosynthesis in Rhodopseudomonas palustris (strain BisB18)

Class: Pyrimidine metabolism

Sub-pathway: dUMP from dCTP (dUTP route)
Step 2 of 2: Deoxyuridine 5'-triphosphate nucleotidohydrolase, gene dut (RPC_0381), UniProt Q21CD0, EC 3.6.1.23
  dUTP + H2O = dUMP + diphosphate + H(+) [RHEA:10248]
  Cofactors: Mg(2+)
  Function: This enzyme is involved in nucleotide metabolism: it produces dUMP, the immediate precursor of thymidine nucleotides and it decreases the intracellular concentration of dUTP so that uracil cannot be incorporated into DNA.
  Evidence for the pathway: by sequence model
